MNXR193163: 3-oxosteroid 1-dehydrogenase

Reaction: testosterone (MNXM1363892) + Acceptor (MNXM8975) = a reduced two electron carrier (MNXM36) + 17beta-hydroxyandrosta-1,4-dien-3-one (MNXM730875)
Not balanced or not checked.
EC numbers: 1.3.99.4 (3-oxosteroid 1-dehydrogenase)

The same reaction in each source database:
- MetaCyc RXN-21484: testosterone + an oxidized electron carrier => 1-dehydrotestosterone + a reduced two electron carrier
